Pathway figure: Two proposed models permitting TERT immortalization of PrECs
Paper: Low p16INK4a Expression in Early Passage Human Prostate Basal Epithelial Cells Enables Immortalization by Telomerase Expression Alone. Mindy Kim Graham, et al. Prostate. ;77(4):374-384. PMC5548187, Fig. 4
Candidate Homo sapiens genes, from OCR of the figure and alias matching: TERT, TP53, CDKN2A

Caption: Two proposed models permitting TERT immortalization of PrECs. In Model A, a subset of PrECs activates the p16/RB pathway in response to tissue culturing. The remaining proliferating cells eventually undergo replicative senescence due to activation of the p53 pathway in response to critical telomere shortening. Introduction of TERT to early passage PrECs prior to stasis immortalizes the subset of cells that would have otherwise undergone replicative senescence. In Model B, all cells senesce by activating either the p16/Rb pathway or the p53 pathway. Introduction of TERT to early passage PrECs allows cells to bypass both stasis and replicative senescence.
